Possible Homo sapiens genes, matched automatically to the figure's text: MICE, HBM, DKK1, SFRP1, LRP4, LRP6, CTNNB1

Caption: LRP5, LRP6 and LRP4 are important components of the Wnt/β-catenin signaling pathway. Under normal conditions, Sclerostin, Dkk1 and sFRP-1 inhibit β-catenin signaling through their interactions with the LRPs. Human mutations in the Sost (produces sclerostin) and Dkk1 genes give rise to increased bone mass. sFRP-1 loss in mice also results in increased bone mass. Human mutations in LRP5 that result in a gain-of-function give rise to conditions of high bone mass (HBM), whereas loss-of-function mutations give rise to osteoporosis pseudoglioma syndrome (OPPG) and its associated juvenile onset osteoporosis and progressive blindness, which is recapitulated in mice. Homozygous loss of LRP6 in mice results in a lethal phenotype and skeletal patterning defects. The ringleschwanz (rs) allele in mice results in multiple dysmorphologies and low bone mass. LRP4 deletion mutations result in polysyndactyly and low bone mass in mice and the Cenani-Lenz syndrome in humans. Downstream of the LRPs is the key signaling molecule β-catenin, which in various studies has been shown to be important in osteoblast differentiation, proliferation and apoptosis in osteoblasts. In osteocytes, β-catenin signaling is important in the regulation of apoptosis and in the response of bone to mechanical loading and can affect osteoblast function through its production of sclerostin, Dkk1, sFRP-1 and Wnt proteins. Targeted loss of β-catenin in osteoblasts and osteocytes results in a dramatic increase in osteoclast activity, perhaps through increased RANKL production, which ultimately produces a dramatically decreased bone mass. (See text for more details and references.)
Paper: LRP5 and bone mass regulation: Where are we now?. Mark L Johnson. Bonekey Rep. 2012;1:1. PMC3705993, F1
Pathway figure: LRP5, LRP6 and LRP4 are important components of the Wnt/Beta-catenin signaling pathway
